Organism: Homo sapiens

Receptors in cell-cell communication lists:
EPHB1 (Ephrin type-B receptor 1): listed by CellCall (via LIANA), CellChatDB (via LIANA), CellChatDB v2, CellPhoneDB (via LIANA), CellPhoneDB v5, CellTalkDB, Cellinker (via LIANA), ConnectomeDB2025, EMBRACE (via LIANA), ICELLNET v2, LIANA consensus, LRdb, NicheNet v1, NicheNet v2, OmniPath ligrecextra, Pavlicev 2017, Ramilowski 2015, connectomeDB2020, iTALK; EPHB signalling; cell-cell contact; Signaling by Ephrin; ligand-receptor; Growth factor: Ephrins; plasma membrane ligand; inferred from the human pair; putative; PMID 15114347, 24003208, 11114742, 22568954, 25100946, 28589441
EPHB2 (Ephrin type-B receptor 2): listed by Baccin 2019 (via LIANA), CellCall (via LIANA), CellChatDB (via LIANA), CellChatDB v2, CellPhoneDB v5, CellTalkDB, Cellinker (via LIANA), ConnectomeDB2025, EMBRACE (via LIANA), ICELLNET v2, LIANA consensus, LRdb, NicheNet v1, NicheNet v2, OmniPath ligrecextra, Pavlicev 2017, Ramilowski 2015, connectomeDB2020, iTALK; EPHB signalling; cell-cell contact; Signaling by Ephrin; ligand-receptor; Growth factor: Ephrins; plasma membrane ligand; inferred from the human pair; literature supported; PMID 15114347, 24003208, 11114742, 9330863, 20410461, 22568954
EPHB3 (Ephrin type-B receptor 3): listed by Baccin 2019 (via LIANA), CellCall (via LIANA), CellChatDB (via LIANA), CellChatDB v2, CellPhoneDB v5, CellTalkDB, Cellinker (via LIANA), ConnectomeDB2025, EMBRACE (via LIANA), ICELLNET v2, LIANA consensus, LRdb, NicheNet v1, NicheNet v2, OmniPath ligrecextra, Pavlicev 2017, Ramilowski 2015, connectomeDB2020, iTALK; EPHB signalling; cell-cell contact; Signaling by Ephrin; ligand-receptor; Growth factor: Ephrins; plasma membrane ligand; inferred from the human pair; literature supported; stimulation; PMID 15114347, 24003208, 11114742, 9330863, 9484836, 22568954, 21071413, 9267020, 18988627, 23331499
EPHB4 (Ephrin type-B receptor 4): listed by Baccin 2019 (via LIANA), CellCall (via LIANA), CellChatDB (via LIANA), CellChatDB v2, CellPhoneDB v5, CellTalkDB, Cellinker (via LIANA), ConnectomeDB2025, EMBRACE (via LIANA), ICELLNET v2, LIANA consensus, LRdb, NicheNet v1, NicheNet v2, OmniPath ligrecextra, Pavlicev 2017, Ramilowski 2015, connectomeDB2020, iTALK; EPHB signalling; cell-cell contact; Signaling by Ephrin; ligand-receptor; Growth factor: Ephrins; plasma membrane ligand; inferred from the human pair; literature supported; PMID 15114347, 24003208, 8755474, 22568954, 11114742, 9330863
EPHA4 (Ephrin type-A receptor 4): listed by Baccin 2019 (via LIANA), CellChatDB (via LIANA), CellChatDB v2, CellPhoneDB v5, CellTalkDB, Cellinker (via LIANA), ConnectomeDB2025, EMBRACE (via LIANA), ICELLNET v2, LIANA consensus, LRdb, NicheNet v1, NicheNet v2, OmniPath ligrecextra, Pavlicev 2017, Ramilowski 2015, connectomeDB2020, iTALK; EPHB signalling; cell-cell contact; Signaling by Ephrin; ligand-receptor; Growth factor: Ephrins; plasma membrane ligand; inferred from the human pair; literature supported; stimulation; PMID 15114347, 24003208, 12094214, 12649481, 12383247, 9484836, 22568954, 9330863, 33961781, 23812375
EPHB6 (Ephrin type-B receptor 6): listed by CellCall (via LIANA), CellChatDB (via LIANA), CellChatDB v2, CellPhoneDB v5, CellTalkDB, Cellinker (via LIANA), ConnectomeDB2025, EMBRACE (via LIANA), ICELLNET v2, LIANA consensus, LRdb, NicheNet v1, NicheNet v2, OmniPath ligrecextra, Pavlicev 2017, Ramilowski 2015, connectomeDB2020, iTALK; EPHB signalling; cell-cell contact; Signaling by Ephrin; ligand-receptor; Growth factor: Ephrins; plasma membrane ligand; inferred from the human pair; putative; PMID 15114347, 24003208, 11114742, 22568954, 28589441
RHBDL2 (Rhomboid-related protein 2): listed by CellTalkDB, Cellinker (via LIANA), EMBRACE (via LIANA), LIANA consensus, LRdb, NicheNet v2, OmniPath ligrecextra, Ramilowski 2015, connectomeDB2020, iTALK; plasma membrane ligand; literature supported; PMID 15047175
EPHA3 (Ephrin type-A receptor 3): listed by Cellinker (via LIANA), NicheNet v1, NicheNet v2; predicted
EPHA10 (Ephrin type-A receptor 10): listed by Cellinker (via LIANA), NicheNet v2
C19orf38: listed by NicheNet v2
EPHA1 (Ephrin type-A receptor 1): listed by NicheNet v1; predicted
EPHA2 (Ephrin type-A receptor 2): listed by NicheNet v1; predicted
EPHA5 (Ephrin type-A receptor 5): listed by NicheNet v1; predicted
EPHA6 (Ephrin type-A receptor 6): listed by NicheNet v1; predicted
EPHA7 (Ephrin type-A receptor 7): listed by NicheNet v1; predicted
EPHA8 (Ephrin type-A receptor 8): listed by NicheNet v1; predicted
F8WCM8: listed by OmniPath ligrecextra
FLT4 (Vascular endothelial growth factor receptor 3): listed by NicheNet v1; predicted
HIDE1 (Protein HIDE1): listed by Cellinker (via LIANA)
LRP8 (Low-density lipoprotein receptor-related protein 8): listed by NicheNet v1; predicted
SDC2 (Syndecan-2): listed by NicheNet v1; predicted
VLDLR (Very low-density lipoprotein receptor): listed by NicheNet v1; predicted

Ligand: EFNB3
Protein name: Ephrin-B3